Organism: Homo sapiens

Regulation collected from pathway and interaction resources:
1. Binding partners, no direction known: NDUFAF8 [HINT, IntAct; PMID 27499296, 33961781]

Intercellular roles and location: intracellular

Target: NDUFAF5
Identifier: Q5TEU4
Protein name: Arginine-hydroxylase NDUFAF5, mitochondrial